Schematic description of the TGFB1-mediated pathway that leads to EBV reactivation in BL cells
NF-κB-Mediated Modulation of Inducible Nitric Oxide Synthase Activity Controls Induction of the Epstein-Barr Virus Productive Cycle by Transforming Growth Factor Beta 1. Lassad Oussaief, et al. J Virol. 2011 Jul;85(13):6502-6512. PMC3126544, F8

Schematic description of the TGF-β1-mediated pathway that leads to EBV reactivation in BL cells. First there is a quick and transient activation of NF-κB, and then there is a downregulation of iNOS activity that requires the participation of NF-κB, leading to ERK 1/2 phosphorylation. Although necessary, NF-κB alone is not sufficient to produce downregulation of iNOS, suggesting that another, uncharacterized event(s) is involved at this step. Simultaneously, TGF-β1 mediates Smad pathway activation through its receptor I/ALK5. However, the activated canonical pathway (involving Smad factors) and noncanonical pathways (involving NF-κB, iNOS, and ERK 1/2) in concert contribute to TGF-β1-mediated ZEBRA expression and consequently EBV reactivation in BL cells.

Possible Homo sapiens genes, matched automatically to the figure's text: RELB, REL, RELA, NFKB1, TGFBR1, MAPK3, MAPK1, TGFB1, NFKB2
